tw, Protein O-mannosyltransferase 2 (Drosophila melanogaster)

Lipid-related gene in the LIPID MAPS Proteome Database (LMP009134). Gene ID 31024. UniProt Q9W5D4.

Synonyms: CG12311; Dmel\CG12311; DmPOMT2; dPOMT2; DPOMT2; EG:34F3.7; Pomt2; POMT2
Map Location: 1C4-1D4
GO function: dolichyl-phosphate-mannose-protein mannosyltransferase activity (IEA)
GO component: membrane (IEA)
Domains: Glycosyl transferase, family 39; Glycosyltransferase 39 like; MIR_motif